References for The Dehydration in Polymeric Ion Nanochannels (D-PIN) Family (TC 2.B.149)

Lu, C., C. Hu, C.L. Ritt, X. Hua, J. Sun, H. Xia, Y. Liu, D.W. Li, B. Ma, M. Elimelech, and J. Qu. (2021). Characterization of Dehydration during Ion Transport in Polymeric Nanochannels. J. Am. Chem. Soc. 143: 14242-14252.